Organism: Lacticaseibacillus paracasei (strain ATCC 334 / BCRC 17002 / CCUG 31169 / CIP 107868 / KCTC 3260 / NRRL B-441) (Lactobacillus paracasei)

Sub-pathway: L-glutamate 5-semialdehyde from L-glutamate
Step 2 of 2: Gamma-glutamyl phosphate reductase, gene proA (LSEI_2357), UniProt Q035M3, EC 1.2.1.41
  L-glutamate 5-semialdehyde + phosphate + NADP(+) = L-glutamyl 5-phosphate + NADPH + H(+) [RHEA:19541]
  Location: Cytoplasm
  Evidence for the pathway: by sequence model

Pathway: L-proline biosynthesis (amino-acid biosynthesis) in Lacticaseibacillus paracasei (strain ATCC 334 / BCRC 17002 / CCUG 31169 / CIP 107868 / KCTC 3260 / NRRL B-441) (Lactobacillus paracasei).
